Alexander2010_Tcell_Regulation_Sys2 (BioModels BIOMD0000000290)

Organism: Metazoa
Publication: PMID 20195912
Annotated as: GO:0002667, DOID:417

This is system 2, the model with Michelis Menten type antigen uptake by pAPCs, described in the article:
Self-tolerance and Autoimmunity in a Regulatory T Cell Model.
Alexander HK, Wahl LM. Bull Math Biol. 2010 Mar 2. PMID: 20195912 , doi: 10.1007/s11538-010-9519-2 ;
Abstract:
The class of immunosuppressive lymphocytes known as regulatory T cells (Tregs) has been identified as a key component in preventing autoimmune diseases. Although Tregs have been incorporated previously in mathematical models of autoimmunity, we take a novel approach which emphasizes the importance of professional antigen presenting cells (pAPCs). We examine three possible mechanisms of Treg action (each in isolation) through ordinary differential equation (ODE) models. The immune response against a particular autoantigen is suppressed both by Tregs specific for that antigen and by Tregs of arbitrary specificities, through their action on either maturing or already mature pAPCs or on autoreactive effector T cells. In this deterministic approach, we find that qualitative long-term behaviour is predicted by the basic reproductive ratio R (0) for each system. When R (0) < 1, only the trivial equilibrium exists and is stable; when R (0)>1, this equilibrium loses its stability and a stable non-trivial equilibrium appears. We interpret the absence of self-damaging populations at the trivial equilibrium to imply a state of self-tolerance, and their presence at the non-trivial equilibrium to imply a state of chronic autoimmunity. Irrespective of mechanism, our model predicts that Tregs specific for the autoantigen in question play no role in the system's qualitative long-term behaviour, but have quantitative effects that could potentially reduce an autoimmune response to sub-clinical levels. Our results also suggest an important role for Tregs of arbitrary specificities in modulating the qualitative outcome. A stochastic treatment of the same model demonstrates that the probability of developing a chronic autoimmune response increases with the initial exposure to self antigen or autoreactive effector T cells. The three different mechanisms we consider, while leading to a number of similar predictions, also exhibit key differences in both transient dynamics (ODE approach) and the probability of chronic autoimmunity (stochastic approach).
Originally created by libAntimony v1.4 (using libSBML 3.4.1)


Species
- A: initial 1; CL:0000145
- R: initial 0; CL:0000903
- E: initial 0; CL:0000911
- G: initial 1e+08; CHEBI:59132
- A_im: initial 0; fixed; CL:0000473

Reactions
1. r1a: self-antigen uptake (transport): G => (nothing)
   rate = v_max / (k + G) * G
2. r1b: pAPC maturation (conversion): A_im => A
   modifier: G (raises the rate)
   rate = f * v_max / (k + G) * G
3. r2: self-antigen release triggered by E (transport): (nothing) => G
   modifier: E (raises the rate)
   rate = gamma * E
4. r3: R activation by A (stimulation): (nothing) => R
   modifier: A (raises the rate)
   rate = beta * A
5. r4: R activation by A and E (stimulation): (nothing) => R
   modifiers: A (raises the rate), E (raises the rate)
   rate = pi1 * E * A
6. r5: E generation by A (production): (nothing) => E
   modifier: A (raises the rate)
   rate = lambdaE * A
7. r6: A death (consumption): A => (nothing)
   rate = muA * A
8. r7: R death (consumption): R => (nothing)
   rate = muR * R
9. r8: E death (consumption): E => (nothing)
   rate = muE * E
10. r9: G clearance (consumption): G => (nothing)
   rate = muG * G
11. r10: A suppression by Tregs of other specificity (inhibition): A => (nothing)
   rate = b1 * A
12. r11: A suppression by R (inhibition): A => (nothing)
   modifier: R (raises the rate)
   rate = sigma1 * A * R

Rules and equations
- mA = b1 + muA
- mG = muG + v_max / k
- R0 = f * v_max / k * lambdaE * gamma / (mG * mA * muE)

Parameters
v_max = 125000 items per day; k = 5e+07 number; f = 0.0001; gamma = 2000 per day; beta = 200 per day; pi1 = 0.016 per day per item; lambdaE = 1000 per day; muA = 0.25 per day; muR = 0.25 per day; muE = 0.25 per day; muG = 5 per day; b1 = 0.25 per day
sigma1 = 3e-06 per day per item